# CaMK1

Organism: Bos taurus
Source: iPTMnet
Note: the organism is that of the substrates

Substrates (phosphorylation sites) (1):
- CREB1 (cAMP responsive element binding protein 1): S117 (UniProt); PMID 11752053
